Target: SLC9A8
Organism: Homo sapiens
Identifier: Q9Y2E8
Protein name: Sodium/hydrogen exchanger 8

Regulation collected from pathway and interaction resources:
Signalling regulators without a cited paper, each inhibits SLC9A8: TNF [Wang]

Intercellular roles and location: intracellular, plasma membrane, receptor, transmembrane